6-diphenylmethyl-5-(5-isopropyl-2-methoxybenzylamino)-1-azabicyclo(2.2.2)octane-3-carboxylic acid
Mus musculus, Comparative Toxicogenomics Database, MeSH C480026

Interactions in context:
- 6-diphenylmethyl-5-(5-isopropyl-2-methoxybenzylamino)-1-azabicyclo(2.2.2)octane-3-carboxylic acid inhibits the reaction [Trinitrobenzenesulfonic Acid results in increased expression of COL1A2 mRNA] (PMID 20889569)
- 6-diphenylmethyl-5-(5-isopropyl-2-methoxybenzylamino)-1-azabicyclo(2.2.2)octane-3-carboxylic acid inhibits the reaction [Trinitrobenzenesulfonic Acid results in increased expression of IGF1 protein] (PMID 20889569)
- 6-diphenylmethyl-5-(5-isopropyl-2-methoxybenzylamino)-1-azabicyclo(2.2.2)octane-3-carboxylic acid inhibits the reaction [Trinitrobenzenesulfonic Acid results in increased expression of TGFB1 protein] (PMID 20889569)
- 6-diphenylmethyl-5-(5-isopropyl-2-methoxybenzylamino)-1-azabicyclo(2.2.2)octane-3-carboxylic acid inhibits the reaction [Trinitrobenzenesulfonic Acid results in increased expression of VIM mRNA] (PMID 20889569)

Effects on cell and tissue processes:
- 6-diphenylmethyl-5-(5-isopropyl-2-methoxybenzylamino)-1-azabicyclo(2.2.2)octane-3-carboxylic acid affects the reaction [TACR1 gene mutant form inhibits the reaction [Trinitrobenzenesulfonic Acid results in increased collagen fibril organization]], in Colon (PMID 20889569)
- 6-diphenylmethyl-5-(5-isopropyl-2-methoxybenzylamino)-1-azabicyclo(2.2.2)octane-3-carboxylic acid inhibits the reaction [Trinitrobenzenesulfonic Acid results in increased collagen fibril organization], in Colon (PMID 20889569)
- 6-diphenylmethyl-5-(5-isopropyl-2-methoxybenzylamino)-1-azabicyclo(2.2.2)octane-3-carboxylic acid affects the reaction [TACR1 gene mutant form inhibits the reaction [Trinitrobenzenesulfonic Acid results in increased fibroblast migration]], in Colon (PMID 20889569)
- 6-diphenylmethyl-5-(5-isopropyl-2-methoxybenzylamino)-1-azabicyclo(2.2.2)octane-3-carboxylic acid inhibits the reaction [Trinitrobenzenesulfonic Acid results in increased fibroblast migration], in Colon (PMID 20889569)
